L-arginine degradation via ADI pathway in Aliivibrio fischeri (strain ATCC 700601 / ES114) (Vibrio fischeri)

Class: Amino-acid degradation

Sub-pathway: carbamoyl phosphate from L-arginine
Step 1 of 2: Arginine deiminase, gene arcA (VF_0408), UniProt Q5E7U3, EC 3.5.3.6
  L-arginine + H2O = L-citrulline + NH4(+) [RHEA:19597]
  Location: Cytoplasm
  Evidence for the pathway: by sequence model
